Curated chemical-gene interactions, Comparative Toxicogenomics Database
Organism: Homo sapiens

The compound metabolite results in increased mutagenesis of gene:
- HPRT1 (PMID 20853577)

Interactions in context:
- CYP2E1 protein affects the metabolism of the compound (PMID 15470755)
- EPHX1 5' UTR polymorphism results in increased susceptibility to the compound (PMID 15716486)
- EPHX1 gene polymorphism results in increased susceptibility to the compound (PMID 11238181, 12605384)
- GSTM1 gene polymorphism promotes the reaction [EPHX1 gene polymorphism results in increased susceptibility to the compound] (PMID 11238181)
- GSTT1 gene polymorphism promotes the reaction [EPHX1 gene polymorphism results in increased susceptibility to the compound] (PMID 11238181)
- GSTT1 affects the abundance of the compound metabolite (PMID 16949064)
- MPO protein results in increased oxidation of the compound (PMID 1328183)
- the compound binds to and results in increased activity of TRPA1 protein (PMID 21591660)
- XRCC1 gene polymorphism affects the susceptibility to the compound (PMID 26339595)

Compound: 1,3-butadiene (MeSH C031763)
